iIT341: Isoprenoid Biosynthesis
Organism: Helicobacter pylori 26695
8 reactions and 6 genes.

1. 1-deoxy-D-xylulose 5-phosphate synthase, EC 2.2.1.7
   Glyceraldehyde 3-phosphate + H+ + Pyruvate -> CO2 + 1-deoxy-D-xylulose 5-phosphate  (cytosol)
   Genes: HP0354

2. 1-deoxy-D-xylulose reductoisomerase, EC 1.1.1.267
   1-deoxy-D-xylulose 5-phosphate + H+ + NADPH -> 2-C-methyl-D-erythritol 4-phosphate + NADP+  (cytosol)
   Genes: HP0216

3. 2-C-methyl-D-erythritol 4-phosphate cytidylyltransferase, EC 2.7.7.60
   2-C-methyl-D-erythritol 4-phosphate + CTP + H+ -> 4-(cytidine 5'-diphospho)-2-C-methyl-D-erythritol + Diphosphate  (cytosol)
   Genes: ispDF [HP1020]

4. 4-(cytidine 5'-diphospho)-2-C-methyl-D-erythritol kinase, EC 2.7.1.148
   4-(cytidine 5'-diphospho)-2-C-methyl-D-erythritol + ATP -> 2-phospho-4-(cytidine 5'-diphospho)-2-C-methyl-D-erythritol + ADP + H+  (cytosol)
   Genes: HP1443

5. 2-C-methyl-D-erythritol 2,4-cyclodiphosphate synthase, EC 4.6.1.12
   2-phospho-4-(cytidine 5'-diphospho)-2-C-methyl-D-erythritol -> 2-C-methyl-D-erythritol 2,4-cyclodiphosphate + CMP  (cytosol)
   Genes: ispDF [HP1020]

6. 2C-methyl-D-erythritol 2,4 cyclodiphosphate dehydratase
   2-C-methyl-D-erythritol 2,4-cyclodiphosphate + H+ -> 1-hydroxy-2-methyl-2-(E)-butenyl 4-diphosphate + H2O  (cytosol)
   Genes: ispG [HP0625]

7. 1-hydroxy-2-methyl-2-(E)-butenyl 4-diphosphate reductase (dmpp), EC 1.17.1.2
   1-hydroxy-2-methyl-2-(E)-butenyl 4-diphosphate + H+ + NADH -> Dimethylallyl diphosphate + H2O + NAD+  (cytosol)
   Genes: ispH [HP0400]

8. 1-hydroxy-2-methyl-2-(E)-butenyl 4-diphosphate reductase (ipdp), EC 1.17.1.2
   1-hydroxy-2-methyl-2-(E)-butenyl 4-diphosphate + H+ + NADH -> H2O + Isopentenyl diphosphate + NAD+  (cytosol)
   Genes: ispH [HP0400]

Genes: ispH, HP1443, HP0216, HP0354, ispG, ispDF